Automatic matches of the figure's words to Homo sapiens gene names (unchecked): TLR4, MYD88, NLRP3

Caption: Crosstalk between NF-κB and other pathways in cardiovascular diseases. Figure 3 provides a picture about how NF-κB interacts with other pathways in cardiovascular diseases. NF-κB plays a key role in regulating inflammatory responses. MAPKs enhances the activity of IKK and the stability of p65. NF-κB upregulates the expression of MAPK components. The PI3K/Akt pathway directly phosphorylates IKK and p65. TLR4/MyD88 serves to initiate NF-κB activation
Paper: Targeting NF-κB Signaling with Natural Products: A Promising Therapeutic Strategy for Cardiovascular Diseases. Rui Liu, et al. Biomolecules. 2026 Apr;16(4). PMC13113022, F3
Pathway figure: Crosstalk between NFKB and other pathways in cardiovascular diseases
